Reaction: 3-oxo-2-(cis-2'-pentenyl)-cyclopentane-1-(3R-hydroxyhexanoyl)-CoA (MNXM1106939) + 4 H(+) (MNXM1) = trans-2-Enoyl-OPC6-CoA (MNXM1363920) + H2O (WATER)
Mass and charge balanced.

The same reaction in each source database:
- MetaCyc: 3-oxo-2-(cis-2'-pentenyl)-cyclopentane-1-(3R-hydroxyhexanoyl)-CoA <= 3-oxo-2-(cis-2'-pentenyl)-cyclopentane-1-(E-hexa-2-enoyl)-CoA + H2O
- ModelSEED: OPC6-3-hydroxyacyl-CoA = H2O + OPC6-trans-2-enoyl-CoA

Names: RXN-10704.c; RXN-10704.r; enoyl-CoA hydratase
EC numbers: 4.2.1; 4.2.1.17 (enoyl-CoA hydratase)
Source identifiers: MetaCyc RXN-10704, ModelSEED rxn21067, ModelSEED rxn37698
MetaNetX MNXR191305
